3-demethylubiquinol-9 (cpd24737) in ModelSEED biochemistry

formula C53H82O4, charge 0, mass 782.0; SMILES COc1c(O)c(O)c(C)c(C/C=C(\C)CC/C=C(\C)CC/C=C(\C)CC/C=C(\C)CC/C=C(\C)CC/C=C(\C)CC/C=C(\C)CC/C=C(\C)CCC=C(C)C)c1O; InChIKey ALAJATOGWWBPQT-NSCWJZNLSA-N

Synonyms: 3-methoxy-6-methyl-5-[(2E,6E,10E,14E,18E,22E,26E,30E)-3,7,11,15,19,23,27,31,35-nonamethylhexatriaconta-2,6,10,14,18,22,26,30,34-nonaen-1-yl]benzene-1,2,4-triol

MetaCyc CPD-7158; ChEBI 84423

Formed in:
- NADH + O2 + H+ + 2-nonaprenyl-3-methyl-6-methoxy-1,4-benzoquinol => H2O + NAD + 3-demethylubiquinol-9 (rxn25469, EC 1.14.-.-)
- O2 + CPDQT-13 <=> 3-demethylubiquinol-9 (rxn31060)
- O2 + 2-nonaprenyl-3-methyl-6-methoxy-1,4-benzoquinol + Donor-H2 <=> H2O + Acceptor + 3-demethylubiquinol-9 (rxn44980)
Consumed in:
- S-Adenosyl-L-methionine + 3-demethylubiquinol-9 <=> S-Adenosyl-homocysteine + H+ + ubiquinol(9) (rxn17428, EC 2.1.1.64)
- S-Adenosyl-L-methionine + 3-demethylubiquinol-9 <=> S-Adenosyl-homocysteine + 3 H+ + Ubiquinone-9 (rxn30573, EC 2.1.1.64-)